Curated chemical-gene interactions, Comparative Toxicogenomics Database (part 28 of 37)
Organism: Rattus norvegicus

- [the compound co-treated with Testosterone] results in increased expression of TOR1B mRNA (PMID 26496021)
- [the compound co-treated with bisphenol F co-treated with bisphenol S] results in increased expression of TOR2A mRNA (PMID 36041667)
- [the compound co-treated with bisphenol F co-treated with bisphenol S] results in decreased expression of TOX2 mRNA (PMID 36041667)
- [the compound co-treated with tributyltin] results in increased expression of TOX4 mRNA (PMID 31129395)
- [the compound co-treated with naringin] results in decreased expression of TP53 protein (PMID 32428650)
- [the compound co-treated with NG-Nitroarginine Methyl Ester] results in increased expression of TP53 protein (PMID 32810514)
- the compound inhibits the reaction [NG-Nitroarginine Methyl Ester results in increased expression of TP53 protein] (PMID 32428650)
- Grape Seed Proanthocyanidins inhibits the reaction [the compound results in increased expression of TP53 mRNA] (PMID 34505250)
- Melatonin inhibits the reaction [the compound results in increased expression of TP53 protein] (PMID 25454643)
- naringin inhibits the reaction [[the compound co-treated with NG-Nitroarginine Methyl Ester] results in increased expression of TP53 protein] (PMID 32810514)
- naringin inhibits the reaction [the compound results in increased expression of TP53 protein] (PMID 32172062, 32810514)
- naringin inhibits the reaction [[NG-Nitroarginine Methyl Ester co-treated with the compound] results in increased expression of TP53 protein] (PMID 32172062, 32428650)
- [NG-Nitroarginine Methyl Ester co-treated with the compound] results in increased expression of TP53 protein (PMID 32172062, 32428650)
- NG-Nitroarginine Methyl Ester promotes the reaction [the compound results in increased expression of TP53 protein] (PMID 32428650)
- p-coumaric acid inhibits the reaction [the compound results in increased expression of TP53 protein] (PMID 38513920)
- [the compound co-treated with Testosterone] results in decreased expression of TP53INP1 mRNA (PMID 26496021)
- [the compound co-treated with bisphenol F co-treated with bisphenol S] results in decreased expression of TP53INP2 mRNA (PMID 36041667)
- [the compound co-treated with tributyltin] results in increased expression of TP53INP2 mRNA (PMID 31129395)
- [the compound co-treated with Estradiol] results in decreased expression of TPBG mRNA (PMID 26496021)
- [the compound co-treated with Estradiol] results in decreased expression of TPD52L1 mRNA (PMID 26496021)
- astragaloside A affects the reaction [the compound affects the expression of TPH2 mRNA] (PMID 33666843)
- Saponins affects the reaction [the compound affects the expression of TPH2 mRNA] (PMID 33666843)
- [the compound co-treated with bisphenol F co-treated with bisphenol S] results in decreased expression of TPI1 mRNA (PMID 36041667)
- [the compound co-treated with Diethylhexyl Phthalate co-treated with Dibutyl Phthalate] affects the methylation of TPM1 promoter (PMID 23359474)
- [the compound co-treated with Diethylhexyl Phthalate co-treated with Dibutyl Phthalate] affects the methylation of TPM2 promoter (PMID 23359474)
- Acetylcysteine inhibits the reaction [the compound results in decreased expression of TPO mRNA] (PMID 30352396)
- [the compound co-treated with Estradiol] results in increased expression of TPRG1 mRNA (PMID 26496021)
- [the compound co-treated with bisphenol F co-treated with bisphenol S] results in decreased expression of TPSG1 mRNA (PMID 36041667)
- [the compound co-treated with tributyltin] results in increased expression of TPST1 mRNA (PMID 31129395)
- [the compound co-treated with bisphenol F co-treated with bisphenol S] results in increased expression of TRA2B mRNA (PMID 36041667)
- [the compound co-treated with bisphenol F co-treated with bisphenol S] results in decreased expression of TRAF4 mRNA (PMID 36041667)
- [the compound co-treated with bisphenol F co-treated with bisphenol S] results in increased expression of TRAFD1 mRNA (PMID 36041667)
- [Fructose co-treated with the compound] results in increased expression of TRAP1 protein (PMID 26930160)
- [the compound co-treated with bisphenol F co-treated with bisphenol S] results in decreased expression of TRAPPC14 mRNA (PMID 36041667)
- [the compound co-treated with Estradiol] results in increased expression of TRAPPC14 mRNA (PMID 26496021)
- [the compound co-treated with bisphenol F co-treated with bisphenol S] results in decreased expression of TRAPPC3 mRNA (PMID 36041667)
- [the compound co-treated with Genistein] results in decreased methylation of TRAPPC8 gene (PMID 28505145)
- [the compound co-treated with Genistein] results in increased methylation of TREM2 gene (PMID 28505145)
- [the compound co-treated with Genistein] results in increased methylation of TREML1 gene (PMID 28505145)
- the compound inhibits the reaction [TRH protein results in increased secretion of TSHB protein] (PMID 29305326)
- [the compound co-treated with bisphenol F co-treated with bisphenol S] results in increased expression of TRIM11 mRNA (PMID 36041667)
- [the compound co-treated with bisphenol F co-treated with bisphenol S] results in increased expression of TRIM17 mRNA (PMID 36041667)
- [the compound co-treated with Estradiol] results in increased expression of TRIM25 mRNA (PMID 26496021)
- [the compound co-treated with bisphenol F co-treated with bisphenol S] results in increased expression of TRIM28 mRNA (PMID 36041667)
- [the compound co-treated with bisphenol F co-treated with bisphenol S] results in decreased expression of TRIM44 mRNA (PMID 36041667)
- [the compound co-treated with Estradiol] results in increased expression of TRIM6 mRNA (PMID 26496021)
- [the compound co-treated with Estradiol] results in decreased expression of TRIM63 mRNA (PMID 26496021)
- [the compound co-treated with tributyltin] results in decreased expression of TRIM71 mRNA (PMID 31129395)
- [the compound co-treated with bisphenol F co-treated with bisphenol S] results in decreased expression of TRIM8 mRNA (PMID 36041667)
- [the compound co-treated with bisphenol F co-treated with bisphenol S] results in increased expression of TRIO mRNA (PMID 36041667)
- [the compound co-treated with bisphenol F co-treated with bisphenol S] results in increased expression of TRMT1L mRNA (PMID 36041667)
- [the compound co-treated with bisphenol F co-treated with bisphenol S] results in increased expression of TRNAU1AP mRNA (PMID 36041667)
- [the compound co-treated with bisphenol F co-treated with bisphenol S] results in decreased expression of TRPC1 mRNA (PMID 36041667)
- [the compound co-treated with Estradiol] results in increased expression of TRPC3 mRNA (PMID 26496021)
- [the compound co-treated with Diethylhexyl Phthalate co-treated with Dibutyl Phthalate] affects the methylation of TRPS1 promoter (PMID 23359474)
- [the compound co-treated with bisphenol F co-treated with bisphenol S] results in increased expression of TRPV6 mRNA (PMID 36041667)
- [the compound co-treated with Estradiol] results in decreased expression of TRUB1 mRNA (PMID 26496021)
- [the compound co-treated with enzacamene co-treated with octylmethoxycinnamate co-treated with butylparaben co-treated with Androgen Antagonists co-treated with Acetaminophen] results in increased expression of TSC2 mRNA (PMID 25607892)
- [the compound co-treated with enzacamene co-treated with octylmethoxycinnamate co-treated with butylparaben] results in increased expression of TSC2 mRNA (PMID 25607892)
- [the compound co-treated with Genistein] results in decreased methylation of TSEN34 gene (PMID 28505145)
- [Estradiol co-treated with the compound] results in increased expression of TSHB mRNA (PMID 30099086)
- [the compound co-treated with bisphenol F co-treated with bisphenol S] results in increased expression of TSHZ2 mRNA (PMID 36041667)
- [the compound co-treated with Diethylhexyl Phthalate co-treated with Dibutyl Phthalate] affects the methylation of TSKU promoter (PMID 23359474)
- [the compound co-treated with Estradiol] results in decreased expression of TSN mRNA (PMID 26496021)
- [the compound co-treated with enzacamene co-treated with octylmethoxycinnamate co-treated with butylparaben co-treated with Androgen Antagonists co-treated with Acetaminophen] results in decreased expression of TSNAX mRNA (PMID 25607892)
- [the compound co-treated with Estradiol] results in increased expression of TSPAN3 mRNA (PMID 26496021)
- [the compound co-treated with Diethylhexyl Phthalate co-treated with Dibutyl Phthalate] affects the methylation of TSPAN33 promoter (PMID 23359474)
- [the compound co-treated with bisphenol F co-treated with bisphenol S] results in decreased expression of TSPOAP1 mRNA (PMID 36041667)
- [the compound co-treated with Estradiol] results in decreased expression of TSPYL1 mRNA (PMID 26496021)
- [the compound co-treated with Estradiol] results in decreased expression of TSPYL2 mRNA (PMID 26496021)
- indole-3-carbinol promotes the reaction [the compound results in increased expression of TSSK1 mRNA] (PMID 27178563)
- [the compound co-treated with Testosterone] results in increased expression of TST mRNA (PMID 26496021)
- [the compound co-treated with bisphenol F co-treated with bisphenol S] results in decreased expression of TSTD1 mRNA (PMID 36041667)
- [the compound co-treated with tributyltin] results in increased expression of TSX mRNA (PMID 31129395)
- [the compound co-treated with bisphenol F co-treated with bisphenol S] results in decreased expression of TTC21A mRNA (PMID 36041667)
- [the compound co-treated with tributyltin] results in decreased expression of TTC21A mRNA (PMID 31129395)
- [the compound co-treated with Estradiol] results in decreased expression of TTC27 mRNA (PMID 26496021)
- [the compound co-treated with bisphenol F co-treated with bisphenol S] results in decreased expression of TTC38 mRNA (PMID 36041667)
- [the compound co-treated with Testosterone] results in decreased expression of TTC4 mRNA (PMID 26496021)
- [the compound co-treated with bisphenol F co-treated with bisphenol S] results in decreased expression of TTC7B mRNA (PMID 36041667)
- [the compound co-treated with bisphenol F co-treated with bisphenol S] results in decreased expression of TTC9B mRNA (PMID 36041667)
- [the compound co-treated with bisphenol F co-treated with bisphenol S] results in increased expression of TTC9C mRNA (PMID 36041667)
- [the compound co-treated with bisphenol F co-treated with bisphenol S] results in increased expression of TTI1 mRNA (PMID 36041667)
- [the compound co-treated with Testosterone] results in decreased expression of TTK mRNA (PMID 26496021)
- [the compound co-treated with tributyltin] results in decreased expression of TTL mRNA (PMID 31129395)
- [the compound co-treated with Estradiol] results in increased expression of TTPAL mRNA (PMID 26496021)
- [the compound co-treated with Genistein] results in decreased methylation of TTR gene (PMID 28505145)
- [Fructose co-treated with the compound] results in increased expression of TTR protein (PMID 26930160)
- [the compound co-treated with bisphenol F co-treated with bisphenol S] results in decreased expression of TTYH3 mRNA (PMID 36041667)
- [the compound co-treated with bisphenol F co-treated with bisphenol S] results in decreased expression of TUBA1A mRNA (PMID 36041667)
- [the compound co-treated with Testosterone] results in increased expression of TUBA1A mRNA (PMID 26496021)
- [the compound co-treated with Butter] affects the expression of TUBA3A mRNA (PMID 28487351)
- [the compound co-treated with bisphenol F co-treated with bisphenol S] results in decreased expression of TUBA4A mRNA (PMID 36041667)
- [the compound co-treated with bisphenol F co-treated with bisphenol S] results in decreased expression of TUBB1 mRNA (PMID 36041667)
- [the compound co-treated with bisphenol F co-treated with bisphenol S] results in decreased expression of TUBB2A mRNA (PMID 36041667)
- [the compound co-treated with Diethylhexyl Phthalate co-treated with Dibutyl Phthalate] affects the methylation of TUBB2A promoter (PMID 23359474)
- Curcumin inhibits the reaction [the compound results in decreased expression of TUBB3 mRNA] (PMID 25963729)
- [the compound co-treated with bisphenol F co-treated with bisphenol S] results in increased expression of TUBB4B mRNA (PMID 36041667)
- [the compound co-treated with tributyltin] results in increased expression of TUBG1 mRNA (PMID 31129395)
- [the compound co-treated with bisphenol F co-treated with bisphenol S] results in decreased expression of TWF2 mRNA (PMID 36041667)
- [the compound co-treated with bisphenol F co-treated with bisphenol S] results in increased expression of TXN2 mRNA (PMID 36041667)
- [the compound co-treated with Estradiol] results in increased expression of TXNDC16 mRNA (PMID 26496021)
- [the compound co-treated with bisphenol F co-treated with bisphenol S] results in decreased expression of TXNDC5 mRNA (PMID 36041667)
- [the compound co-treated with bisphenol F co-treated with bisphenol S] results in decreased expression of TXNL4A mRNA (PMID 36041667)
- [the compound co-treated with Genistein] results in increased methylation of TXNL4B gene (PMID 28505145)
- [the compound co-treated with tributyltin] results in increased expression of TYW3 mRNA (PMID 31129395)
- [the compound co-treated with bisphenol F co-treated with bisphenol S] results in decreased expression of U2AF1 mRNA (PMID 36041667)
- [the compound co-treated with tributyltin] results in increased expression of UACA mRNA (PMID 31129395)
- [the compound co-treated with bisphenol F co-treated with bisphenol S] results in increased expression of UBA1 mRNA (PMID 36041667)
- [the compound co-treated with Genistein] results in increased methylation of UBA5 gene (PMID 28505145)
- [the compound co-treated with Estradiol] results in decreased expression of UBA52 mRNA (PMID 26496021)
- [the compound co-treated with bisphenol F co-treated with bisphenol S] results in increased expression of UBALD1 mRNA (PMID 36041667)
- [the compound co-treated with bisphenol F co-treated with bisphenol S] results in decreased expression of UBAP2 mRNA (PMID 36041667)
- [the compound co-treated with Testosterone] results in increased expression of UBC mRNA (PMID 26496021)
- [the compound co-treated with Testosterone] results in decreased expression of UBE2D1 mRNA (PMID 26496021)
- [the compound co-treated with Diethylhexyl Phthalate co-treated with Dibutyl Phthalate] affects the methylation of UBE2H promoter (PMID 23359474)
- [the compound co-treated with bisphenol F co-treated with bisphenol S] results in decreased expression of UBE2Q2 mRNA (PMID 36041667)
- [the compound co-treated with tributyltin] results in increased expression of UBE2Q2L mRNA (PMID 31129395)
- [the compound co-treated with bisphenol F co-treated with bisphenol S] results in increased expression of UBE2QL1 mRNA (PMID 36041667)
- [the compound co-treated with bisphenol F co-treated with bisphenol S] results in decreased expression of UBE2S mRNA (PMID 36041667)
- [the compound co-treated with bisphenol F co-treated with bisphenol S] results in increased expression of UBL3 mRNA (PMID 36041667)
- [the compound co-treated with Testosterone] results in increased expression of UBL5 mRNA (PMID 26496021)
- [the compound co-treated with tributyltin] results in decreased expression of UBR1 mRNA (PMID 31129395)
- [the compound co-treated with bisphenol F co-treated with bisphenol S] results in decreased expression of UBTF mRNA (PMID 36041667)
- [the compound co-treated with Diethylhexyl Phthalate co-treated with Dibutyl Phthalate] affects the methylation of UBTF promoter (PMID 23359474)
- [the compound co-treated with bisphenol F co-treated with bisphenol S] results in decreased expression of UCHL3 mRNA (PMID 36041667)
- lithospermate B inhibits the reaction [the compound results in decreased expression of UCP1 protein] (PMID 34165232)
- Resveratrol inhibits the reaction [the compound results in increased expression of UCP2 mRNA] (PMID 37570835)
- [the compound co-treated with bisphenol F co-treated with bisphenol S] results in increased expression of UFC1 mRNA (PMID 36041667)
- [the compound co-treated with Estradiol] results in increased expression of UGT1A1 mRNA (PMID 26496021)
- UGT1A7 protein results in increased glucuronidation of the compound (PMID 15502008)
- [the compound co-treated with Testosterone] results in increased expression of UGT1A9 mRNA (PMID 26496021)
- cyanidin-3-O-beta-glucopyranoside inhibits the reaction [the compound results in increased expression of UGT2A3 mRNA] (PMID 37105472)
- protocatechuic acid inhibits the reaction [the compound results in increased expression of UGT2A3 mRNA] (PMID 37105472)
- UGT2B1 protein results in increased glucuronidation of the compound (PMID 10333482, 11836149, 12153725)
- [the compound co-treated with Estradiol] results in decreased expression of UGT2B10 mRNA (PMID 26496021)
- [the compound co-treated with Testosterone] results in increased expression of UGT2B10 mRNA (PMID 26496021)
- [the compound co-treated with Estradiol] results in decreased expression of UGT2B34L1 mRNA (PMID 26496021)
- [the compound co-treated with Testosterone] results in increased expression of UGT2B34L1 mRNA (PMID 26496021)
- [the compound co-treated with bisphenol F co-treated with bisphenol S] results in decreased expression of UGT2B37 mRNA (PMID 36041667)
- cyanidin-3-O-beta-glucopyranoside inhibits the reaction [the compound results in increased expression of ULBP1 mRNA] (PMID 37105472)
- protocatechuic acid inhibits the reaction [the compound results in increased expression of ULBP1 mRNA] (PMID 37105472)
- [the compound co-treated with bisphenol F co-treated with bisphenol S] results in decreased expression of ULK1 mRNA (PMID 36041667)
- [the compound co-treated with tributyltin] results in increased expression of UNC119B mRNA (PMID 31129395)
- [the compound co-treated with Estradiol] results in increased expression of UNC13C mRNA (PMID 26496021)
- [the compound co-treated with bisphenol F co-treated with bisphenol S] results in decreased expression of UNC50 mRNA (PMID 36041667)
- [the compound co-treated with enzacamene co-treated with octylmethoxycinnamate co-treated with butylparaben] results in decreased expression of UNC5A mRNA (PMID 25607892)
- [the compound co-treated with enzacamene co-treated with octylmethoxycinnamate co-treated with butylparaben] results in decreased expression of UNC5B mRNA (PMID 25607892)
- [the compound co-treated with enzacamene co-treated with octylmethoxycinnamate co-treated with butylparaben co-treated with Androgen Antagonists co-treated with Acetaminophen] results in increased expression of UNC5C mRNA (PMID 25607892)
- [the compound co-treated with enzacamene co-treated with octylmethoxycinnamate co-treated with butylparaben] results in increased expression of UNC5C mRNA (PMID 25607892)
- [the compound co-treated with tributyltin] results in decreased expression of UNC5D mRNA (PMID 31129395)
- [the compound co-treated with Estradiol] results in decreased expression of UPK1A mRNA (PMID 26496021)
- [the compound co-treated with tributyltin] results in decreased expression of UPK2 mRNA (PMID 31129395)
- [the compound co-treated with Estradiol] results in decreased expression of UPRT mRNA (PMID 26496021)
- [the compound co-treated with bisphenol F co-treated with bisphenol S] results in increased expression of UQCR10-PS1 mRNA (PMID 36041667)
- [the compound co-treated with bisphenol F co-treated with bisphenol S] results in decreased expression of UQCRB mRNA (PMID 36041667)
- [the compound co-treated with bisphenol F co-treated with bisphenol S] results in decreased expression of UQCRC1 mRNA (PMID 36041667)
- [the compound co-treated with bisphenol F co-treated with bisphenol S] results in increased expression of UQCRC2 mRNA (PMID 36041667)
- [the compound co-treated with bisphenol F co-treated with bisphenol S] results in increased expression of UQCRFS1 mRNA (PMID 36041667)
- [the compound co-treated with bisphenol F co-treated with bisphenol S] results in decreased expression of URGCP mRNA (PMID 36041667)
- [the compound co-treated with Genistein] results in increased methylation of URGCP gene (PMID 28505145)
- [the compound co-treated with Estradiol] results in decreased expression of UROD mRNA (PMID 26496021)
- [the compound co-treated with Testosterone] results in increased expression of UROD mRNA (PMID 26496021)
- [the compound co-treated with bisphenol F co-treated with bisphenol S] results in decreased expression of USP33 mRNA (PMID 36041667)
- [the compound co-treated with bisphenol F co-treated with bisphenol S] results in decreased expression of USP35 mRNA (PMID 36041667)
- [the compound co-treated with bisphenol F co-treated with bisphenol S] results in increased expression of USP5 mRNA (PMID 36041667)
- [the compound co-treated with Genistein] results in increased methylation of USP7 gene (PMID 28505145)
- [the compound co-treated with Genistein] results in increased methylation of UTP20 gene (PMID 28505145)
- [the compound co-treated with bisphenol F co-treated with bisphenol S] results in increased expression of VAMP3 mRNA (PMID 36041667)
- [the compound co-treated with Estradiol] results in decreased expression of VAMP8 mRNA (PMID 26496021)
- [the compound co-treated with Estradiol] results in decreased expression of VAPB mRNA (PMID 26496021)
- [the compound co-treated with bisphenol F co-treated with bisphenol S] results in decreased expression of VARS2 mRNA (PMID 36041667)
- [the compound co-treated with Estradiol] results in decreased expression of VASN mRNA (PMID 26496021)
- [Fructose co-treated with the compound] results in decreased expression of VCL protein (PMID 26930160)
- [the compound co-treated with bisphenol F co-treated with bisphenol S] results in increased expression of VDAC1 mRNA (PMID 36041667)
- [the compound co-treated with enzacamene co-treated with octylmethoxycinnamate co-treated with butylparaben co-treated with Androgen Antagonists co-treated with Acetaminophen] results in increased expression of VEGFA mRNA (PMID 25607892)
- [the compound co-treated with Fructose] results in increased expression of VEGFA mRNA (PMID 27622962)
- [the compound co-treated with bisphenol F co-treated with bisphenol S] results in decreased expression of VEGFB mRNA (PMID 36041667)
- [the compound co-treated with Estradiol] results in decreased expression of VEGFB mRNA (PMID 26496021)
- [the compound co-treated with bisphenol F co-treated with bisphenol S] results in decreased expression of VGF mRNA (PMID 36041667)
- [the compound co-treated with Diethylhexyl Phthalate co-treated with Dibutyl Phthalate] affects the methylation of VIM promoter (PMID 23359474)
- [the compound co-treated with bisphenol F co-treated with bisphenol S] results in increased expression of VIPR2 mRNA (PMID 36041667)
- [the compound co-treated with bisphenol F co-treated with bisphenol S] results in decreased expression of VKORC1 mRNA (PMID 36041667)
- [the compound co-treated with enzacamene co-treated with octylmethoxycinnamate co-treated with butylparaben co-treated with Androgen Antagonists co-treated with Acetaminophen] results in decreased expression of VLDLR mRNA (PMID 25607892)
- [the compound co-treated with Estradiol] results in decreased expression of VNN3 mRNA (PMID 26496021)
- [the compound co-treated with tributyltin] results in increased expression of VOM1R2 mRNA (PMID 31129395)
- [the compound co-treated with tributyltin] results in increased expression of VOM1R85 mRNA (PMID 31129395)
- [the compound co-treated with Estradiol] results in increased expression of VOM2R16 mRNA (PMID 26496021)
- [the compound co-treated with Genistein] results in increased methylation of VOM2R37 gene (PMID 28505145)
- [the compound co-treated with Genistein] results in increased methylation of VOM2R38 gene (PMID 28505145)
- [the compound co-treated with tributyltin] results in decreased expression of VOM2R61 mRNA (PMID 31129395)
- [the compound co-treated with tributyltin] results in decreased expression of VOM2R64 mRNA (PMID 31129395)
- [the compound co-treated with Testosterone] results in increased expression of VOM2R80 mRNA (PMID 26496021)
- [the compound co-treated with Estradiol] results in increased expression of VOM2R-PS24 mRNA (PMID 26496021)
- [the compound co-treated with bisphenol F co-treated with bisphenol S] results in decreased expression of VPS18 mRNA (PMID 36041667)
- [the compound co-treated with bisphenol F co-treated with bisphenol S] results in decreased expression of VPS26A mRNA (PMID 36041667)
- [the compound co-treated with Testosterone] results in increased expression of VPS33B mRNA (PMID 26496021)
- [the compound co-treated with bisphenol F co-treated with bisphenol S] results in decreased expression of VPS37B mRNA (PMID 36041667)
- [the compound co-treated with bisphenol F co-treated with bisphenol S] results in decreased expression of VPS37D mRNA (PMID 36041667)
- [the compound co-treated with bisphenol F co-treated with bisphenol S] results in increased expression of VPS39 mRNA (PMID 36041667)
- [the compound co-treated with bisphenol F co-treated with bisphenol S] results in decreased expression of VPS72 mRNA (PMID 36041667)
- [the compound co-treated with Estradiol] results in increased expression of VSIG1 mRNA (PMID 26496021)
- [the compound co-treated with tributyltin] results in decreased expression of VSX1 mRNA (PMID 31129395)
- the compound inhibits the reaction [[Estradiol co-treated with Progesterone] results in increased expression of VSX2 mRNA] (PMID 18653720)
- [the compound co-treated with bisphenol F co-treated with bisphenol S] results in increased expression of VTA1 mRNA (PMID 36041667)
- [the compound co-treated with bisphenol F co-treated with bisphenol S] results in increased expression of VTI1A mRNA (PMID 36041667)
- [the compound co-treated with bisphenol F co-treated with bisphenol S] results in decreased expression of VTI1B mRNA (PMID 36041667)
- [the compound co-treated with bisphenol F co-treated with bisphenol S] results in increased expression of VWA5B2 mRNA (PMID 36041667)
- [the compound co-treated with bisphenol F co-treated with bisphenol S] results in increased expression of VWC2 mRNA (PMID 36041667)
- [the compound co-treated with bisphenol F co-treated with bisphenol S] results in increased expression of WARS1 mRNA (PMID 36041667)
- [the compound co-treated with bisphenol F co-treated with bisphenol S] results in decreased expression of WASF2 mRNA (PMID 36041667)
- [the compound co-treated with bisphenol F co-treated with bisphenol S] results in increased expression of WASHC5 mRNA (PMID 36041667)
- [the compound co-treated with bisphenol F co-treated with bisphenol S] results in decreased expression of WBP11 mRNA (PMID 36041667)
- [the compound co-treated with bisphenol F co-treated with bisphenol S] results in increased expression of WDFY2 mRNA (PMID 36041667)
- [the compound co-treated with Estradiol] results in decreased expression of WDPCP mRNA (PMID 26496021)
- [the compound co-treated with bisphenol F co-treated with bisphenol S] results in increased expression of WDR24 mRNA (PMID 36041667)
- [the compound co-treated with bisphenol F co-treated with bisphenol S] results in decreased expression of WDR3 mRNA (PMID 36041667)
- [the compound co-treated with tributyltin] results in increased expression of WDR3 mRNA (PMID 31129395)
- [the compound co-treated with Estradiol] results in decreased expression of WDR70 mRNA (PMID 26496021)
- [the compound co-treated with Testosterone] results in increased expression of WDR73 mRNA (PMID 26496021)
- [the compound co-treated with bisphenol F co-treated with bisphenol S] results in increased expression of WDR83 mRNA (PMID 36041667)
- [the compound co-treated with Diethylhexyl Phthalate co-treated with Dibutyl Phthalate] affects the methylation of WDR83OS promoter (PMID 23359474)
- [the compound co-treated with Estradiol] results in increased expression of WFDC8 mRNA (PMID 26496021)
- [the compound co-treated with bisphenol F co-treated with bisphenol S] results in increased expression of WHRN mRNA (PMID 36041667)
- [the compound co-treated with Diethylhexyl Phthalate co-treated with Dibutyl Phthalate] affects the methylation of WHRN promoter (PMID 23359474)
- [the compound co-treated with Estradiol] results in decreased expression of WIF1 mRNA (PMID 26496021)
- Curcumin inhibits the reaction [the compound results in increased expression of WIF1 protein] (PMID 25963729)
- cyanidin inhibits the reaction [the compound results in increased expression of WIF1 mRNA] (PMID 37843801)
- [the compound co-treated with Estradiol] results in increased expression of WIPF1 mRNA (PMID 26496021)
- Curcumin inhibits the reaction [the compound results in decreased expression of WNT1 mRNA] (PMID 25963729)
- [the compound co-treated with Diethylhexyl Phthalate co-treated with Dibutyl Phthalate] affects the methylation of WNT10B promoter (PMID 23359474)
- Curcumin inhibits the reaction [the compound results in decreased expression of WNT3 mRNA] (PMID 25963729)
- Curcumin inhibits the reaction [the compound results in decreased expression of WNT3 protein] (PMID 25963729)
- cyanidin inhibits the reaction [the compound results in decreased expression of WNT3A mRNA] (PMID 37843801)
- [the compound co-treated with bisphenol F co-treated with bisphenol S] results in decreased expression of WNT4 mRNA (PMID 36041667)
- [the compound co-treated with Estradiol] results in increased expression of WNT5A mRNA (PMID 26496021)
- [the compound co-treated with bisphenol F co-treated with bisphenol S] results in decreased expression of WNT7B mRNA (PMID 36041667)
- [the compound co-treated with tributyltin] results in increased expression of WRNIP1 mRNA (PMID 31129395)

Compound: bisphenol A (MeSH C006780)
